GMP biosynthesis in Shewanella halifaxensis (strain HAW-EB4)

Class: Purine metabolism

Sub-pathway: GMP from XMP (L-Gln route)
Step 1 of 1: GMP synthase [glutamine-hydrolyzing], gene guaA (Shal_1377), UniProt B0TLJ4, EC 6.3.5.2
  XMP + L-glutamine + ATP + H2O = GMP + L-glutamate + AMP + diphosphate + 2 H(+) [RHEA:11680]
  Function: Catalyzes the synthesis of GMP from XMP.
  Evidence for the pathway: by sequence model
